ROPN1 (Homo sapiens): relations recorded in Comparative Toxicogenomics Database

ROPN1 is affected by benzo[a]pyrene [PMID 27901495]; nickel atom [PMID 24768652, 25583101].